Regulon: CggR regulon
Organism: Paenibacillus sp. JDR-2
Source: RegPrecise 3
Regulator type: Transcription factor
Regulation mode: repressor
Size: 6 genes in 1 operons
Method: comparative genomics reconstruction; positions are relative to the first gene's start codon
Biological process: Glycolysis
Effector: Fructose-1,6-diphosphate
Regulator family: SorC
Regulator locus tag: Pjdr2_0176
Regulog: CggR - Bacillales

Regulated operons:
- cggR-gapA-pgk-tpiA-pgm-eno. Site: TGGGACTTAAAGTGAGTATGCGGGACGTTTAACGTCC at -88 (score 6.2). Genes: cggR (Pjdr2_0176): Transcriptional regulator of central glycolytic gene, SorC family; gapA (Pjdr2_0177): NAD-dependent glyceraldehyde-3-phosphate dehydrogenase (EC 1.2.1.12); pgk (Pjdr2_0178): Phosphoglycerate kinase (EC 2.7.2.3); tpiA (Pjdr2_0179): Triosephosphate isomerase (EC 5.3.1.1); pgm (Pjdr2_0180): 2,3-bisphosphoglycerate-independent phosphoglycerate mutase (EC 5.4.2.1); eno (Pjdr2_0181): Enolase (EC 4.2.1.11).
